2-deoxy-D-ribose 1-phosphate degradation in Salmonella agona (strain SL483)

Class: Carbohydrate degradation

Sub-pathway: D-glyceraldehyde 3-phosphate and acetaldehyde from 2-deoxy-alpha-D-ribose 1-phosphate
Step 1 of 2: Phosphopentomutase, gene deoB (SeAg_B4891), UniProt B5F526, EC 5.4.2.7
  2-deoxy-alpha-D-ribose 1-phosphate = 2-deoxy-D-ribose 5-phosphate [RHEA:27658]
  alpha-D-ribose 1-phosphate = D-ribose 5-phosphate [RHEA:18793]
  Cofactors: Mn(2+)
  Location: Cytoplasm
  Function: Isomerase that catalyzes the conversion of deoxy-ribose 1-phosphate (dRib-1-P) and ribose 1-phosphate (Rib-1-P) to deoxy-ribose 5-phosphate (dRib-5-P) and ribose 5-phosphate (Rib-5-P), respectively.
  Evidence for the pathway: by sequence model
